LRBA
Type: protein
Organism: Homo sapiens
Identifier: P50851
Protein name: Lipopolysaccharide-responsive and beige-like anchor protein

Curated causal relations that act on it:
- E2F1 (Transcription factor E2F1) increases the expression of LRBA by transcriptional regulation (indirect).
  Evidence (PMID 15064745; Homo sapiens): We also show that LRBA promoter activity and endogenous LRBA mRNA levels are reduced by p53 and increased by E2F1, indicating that mutations in the tumor suppressors p53 and Rb could contribute to the deregulation of LRBA.
- TP53 (Cellular tumor antigen p53) represses the expression of LRBA by transcriptional regulation (indirect).
  Evidence (PMID 15064745; Homo sapiens): We also show that LRBA promoter activity and endogenous LRBA mRNA levels are reduced by p53 and increased by E2F1, indicating that mutations in the tumor suppressors p53 and Rb could contribute to the deregulation of LRBA.